AKAP10: pathway-derived functional interactions
Reactome functional interaction network. Organism: Homo sapiens.

- AKAP10 is functionally linked, without direction, to [same complex, shared input] PRKACA, PRKACB, PRKACG, PRKAR1A, PRKAR1B, PRKAR2A, PRKAR2B.